Organism: Mesoplasma florum (strain ATCC 33453 / NBRC 100688 / NCTC 11704 / L1) (Acholeplasma florum)

Member: Glucose-6-phosphate isomerase, gene pgi (Mfl254), UniProt Q6F1L2, EC 5.3.1.9
  alpha-D-glucose 6-phosphate = beta-D-fructose 6-phosphate [RHEA:11816]
  Location: Cytoplasm
  Evidence for the pathway: by sequence model

Pathway: gluconeogenesis (carbohydrate biosynthesis) in Mesoplasma florum (strain ATCC 33453 / NBRC 100688 / NCTC 11704 / L1) (Acholeplasma florum).
